Relations of Homo sapiens ELP3 in Comparative Toxicogenomics Database, through Pathway Commons

ELP3 is affected by 2,3,7,8-tetrachlorodibenzodioxine [PMID 16697128, 19933214, 33387578]; acrolein [PMID 32699268, 32845096]; alpha-pinene [PMID 32699268]; bisphenol A [PMID 29275510]; caffeine [PMID 35688186]; copper(II) sulfate [PMID 19549813]; disodium selenite [PMID 18175754]; doxorubicin [PMID 29803840]; ivermectin [PMID 32959892]; lead(0) [PMID 19921347]; nickel atom [PMID 23195993, 24768652]; ozone [PMID 32699268, 32845096]; paracetamol [PMID 21420995]; valproic acid [PMID 17292431, 23179753, 25979313]; volatile organic compound [PMID 32699268].